ModelSEED biochemistry: reactions without an EC number (Primary Database) (part 77 of 108)

21104 reactions.

H2O + an N(2)-(1-hydroxy-2-oxoethyl)-2'-deoxyguanosine in DNA <=> H+ + Glycolate + a 2'-deoxyguanosine in DNA
  57296, rxn54266; Rhea 57296, 57297, 57298, 57299; not balanced as written (CPDFORMERROR)
H2O + an N(2)-(1-hydroxy-2-oxopropyl)-2'-deoxyguanosine in DNA <=> H+ + Lactate + a 2'-deoxyguanosine in DNA
  57300, rxn54267; Rhea 57300, 57301, 57302, 57303; not balanced as written (CPDFORMERROR)
H2O + N(2)-(1-hydroxy-2-oxoethyl)-GMP => H+ + GMP + Glycolate
  57304, rxn54268; Rhea 57304, 57305, 57306, 57307
CTP + H+ + L-glutamine phosphate <=> PPi + N(5)-(cytidine 5'-diphosphoramidyl)-L-glutamine
  57308, rxn54269; MetaCyc RXN-20031; Rhea 57308, 57309, 57310, 57311
H2O + N(5)-(cytidine 5'-diphosphoramidyl)-L-glutamine <=> L-Glutamate + H+ + cytidine 5'-diphosphoramidate
  57312, rxn54270; MetaCyc RXN-20030; Rhea 57312, 57313, 57314, 57315
ATP + cytidine 5'-diphosphoramidate <=> ADP + H+ + cytidine 3'-phospho-5'-diphosphoramidate
  57316, rxn54271; dG'0 -0.3 +/- 2.1 kcal/mol (dGPredictor); MetaCyc RXN-20029; Rhea 57316, 57317, 57318, 57319
Acetyl-CoA + N-terminal L-(Asp/Glu)3-[protein] <=> CoA + H+ + N-terminal N-acetyl-L-(Asp/Glu)3-[protein]
  57320, rxn54272; Rhea 57320, 57321, 57322, 57323; not balanced as written (CPDFORMERROR)
Acetyl-CoA + N-terminal L-glutamyl-L-glutamyl-L-glutamyl-[protein] <=> CoA + H+ + N-terminal N-acetyl-L-glutamyl-L-glutamyl-L-glutamyl-[protein]
  57324, rxn54273; Rhea 57324, 57325, 57326, 57327; not balanced as written (CPDFORMERROR)
Acetyl-CoA + N-terminal L-aspartyl-L-aspartyl-L-aspartyl-[protein] <=> CoA + H+ + N-terminal N-acetyl-L-aspartyl-L-aspartyl-L-aspartyl-[protein]
  57328, rxn54274; Rhea 57328, 57329, 57330, 57331; not balanced as written (CPDFORMERROR)
H2O + 3 O2 + 3 propionate 3-nitronate => H2O2 + 2 H+ + Nitrite + 3 3-Oxopropanoate + 2 Nitrate
  57332, rxn54275; Rhea 57332, 57333, 57334, 57335
UDP-xylose + 3-O-[beta-D-GlcA-(1->3)-beta-D-Xyl-(1->4)-Rib-ol-P-Rib-ol-P-3-beta-D-GalNAc-(1->3)-beta-D-GlcNAc-(1->4)-(O-6-P-alpha-D-Man)]-Thr-[protein] <=> UDP + H+ + 3-O-[alpha-D-Xyl-(1->3)-beta-D-GlcA-(1->4)-beta-D-Xyl-(1->4)-Rib-ol-P-Rib-ol-P-3-beta-D-GalNAc-(1->3)-beta-D-GlcNAc-(1->4)-(O-6-P-alpha-D-Man)]-Thr-[protein]
  57336, rxn54276; Rhea 57336, 57337, 57338, 57339; not balanced as written (CPDFORMERROR)
O2 + Zeinoxanthin + reduced [NADPH--hemoprotein reductase] <=> H2O + H+ + Lutein + oxidized [NADPH--hemoprotein reductase]
  57352, rxn54277; Rhea 57352, 57353, 57354, 57355; not balanced as written (CPDFORMERROR)
H2O + NADPH <=> (R)-NADPHX
  57368, rxn54278; MetaCyc RXN-20456; Rhea 57368, 57369, 57370, 57371
H2O + NADPH <=> (6S)-6-beta-Hydroxy-1,4,5,6-tetrahydronicotinamide-adenine dinucleotide 2'-phosphate
  57372, rxn54279; MetaCyc RXN-20457; Rhea 57372, 57373, 57374, 57375
O2 + (S)-N-Methylcanadine + reduced [NADPH--hemoprotein reductase] <=> H2O + H+ + (S)-1-hydroxy-N-methylcanadine + oxidized [NADPH--hemoprotein reductase]
  57376, rxn54280; Rhea 57376, 57377, 57378, 57379; not balanced as written (CPDFORMERROR)
O2 + (S)-1-hydroxy-N-methylcanadine + reduced [NADPH--hemoprotein reductase] <=> H2O + H+ + (13S,14R)-1,13-dihydroxy-N-methylcanadine + oxidized [NADPH--hemoprotein reductase]
  57380, rxn54281; Rhea 57380, 57381, 57382, 57383; not balanced as written (CPDFORMERROR)
O2 + (13S,14R)-13-O-acetyl-1-hydroxy-N-methylcanadine + reduced [NADPH--hemoprotein reductase] <=> H2O + H+ + (13S,14R)-13-O-acetyl-1,8-dihydroxy-N-methylcanadine + oxidized [NADPH--hemoprotein reductase]
  57388, rxn54282; Rhea 57388, 57389, 57390, 57391; not balanced as written (CPDFORMERROR)
NAD + R(+)-3,4-dihydroxyphenyllactate <=> NADH + H+ + 3-(3,4-Dihydroxyphenyl)pyruvate
  57408, rxn54283; dG'0 6.4 +/- 0.3 kcal/mol (eQuilibrator); Rhea 57408, 57409, 57410, 57411
H2O + L-asparaginyl-[protein] <=> NH3 + L-aspartyl-[protein]
  57416, rxn54284; Rhea 57416, 57417, 57418, 57419; not balanced as written (CPDFORMERROR)
NADH + 2 oxidized [cytochrome P450] <=> NAD + H+ + 2 reduced [cytochrome P450]
  57420, rxn54285; Rhea 57420, 57421, 57422, 57423; not balanced as written (CPDFORMERROR)
O2 + Guaiacol + reduced [NADH--hemoprotein reductase] <=> H2O + Formaldehyde + H+ + Catechol + oxidized [NADH--hemoprotein reductase]
  57424, rxn54286; Rhea 57424, 57425, 57426, 57427; not balanced as written (CPDFORMERROR)
O2 + Anisole + reduced [NADH--hemoprotein reductase] <=> H2O + Formaldehyde + H+ + Phenol + oxidized [NADH--hemoprotein reductase]
  57428, rxn54287; Rhea 57428, 57429, 57430, 57431; not balanced as written (CPDFORMERROR)
O2 + 3-methoxycatechol + reduced [NADH--hemoprotein reductase] <=> H2O + Formaldehyde + H+ + Pyrogallol + oxidized [NADH--hemoprotein reductase]
  57432, rxn54288; Rhea 57432, 57433, 57434, 57435; not balanced as written (CPDFORMERROR)
O2 + guaethol + reduced [NADH--hemoprotein reductase] <=> H2O + H+ + Acetaldehyde + Catechol + oxidized [NADH--hemoprotein reductase]
  57436, rxn54289; Rhea 57436, 57437, 57438, 57439; not balanced as written (CPDFORMERROR)
O2 + 2-methylanisole + reduced [NADH--hemoprotein reductase] <=> H2O + Formaldehyde + H+ + o-Cresol + oxidized [NADH--hemoprotein reductase]
  57440, rxn54290; Rhea 57440, 57441, 57442, 57443; not balanced as written (CPDFORMERROR)
H2O + C-terminal L-alpha-aminoacyl-L-glutamyl-L-glutamyl-L-tyrosyl-[tubulin] <=> L-Tyrosine + C-terminal L-alpha-aminoacyl-L-glutamyl-L-glutamyl-[tubulin]
  57444, rxn54291; Rhea 57444, 57445, 57446, 57447; not balanced as written (CPDFORMERROR)
ATP + D-Tyrosine + tRNA(Tyr) <=> PPi + AMP + H+ + D-tyrosyl-tRNA-Tyr
  57448, rxn54292; Rhea 57448, 57449, 57450, 57451; not balanced as written (MI:C:18/H:23/N:6/O:18/P:3|CI:-2)
S-Adenosyl-L-methionine + L-glutaminyl-[protein] <=> S-Adenosyl-homocysteine + H+ + N(5)-methyl-L-glutaminyl-[protein]
  57452, rxn54293; Rhea 57452, 57453, 57454, 57455; not balanced as written (CPDFORMERROR)
UDP-glucose + Caffeate <=> UDP + 1-Caffeoyl-beta-D-glucose
  57464, rxn54294; dG'0 2.7 +/- 0.7 kcal/mol (eQuilibrator); Rhea 57464, 57465, 57466, 57467
H2O2 + ddca => H2O + 2-hydroxydodecanoate
  57476, rxn54295; Rhea 57476, 57477, 57478, 57479
H2O2 + 2-hydroxydodecanoate => H2O + 2,3-dihydroxydodecanoate
  57480, rxn54296; Rhea 57480, 57481, 57482, 57483
H2O + Oxaloacetate + Propionyl-CoA <=> CoA + H+ + 2-methylcitrate
  57492, rxn54297; Rhea 57492, 57493, 57494, 57495
2-methylcitrate <=> H2O + cis-2-Methylaconitate
  57496, rxn54298; dG'0 0.8 +/- 0.7 kcal/mol (eQuilibrator); Rhea 57496, 57497, 57498, 57499
3-hydroxybutane-1,2,3-tricarboxylate <=> H2O + cis-2-Methylaconitate
  57500, rxn54299; dG'0 0.7 +/- 0.7 kcal/mol (eQuilibrator); Rhea 57500, 57501, 57502, 57503
3-hydroxybutane-1,2,3-tricarboxylate <=> Pyruvate + Succinate
  57504, rxn54300; dG'0 5.0 +/- 1.3 kcal/mol (Group contribution); Rhea 57504, 57505, 57506, 57507
O2 + (4aS,4bR,7S,8aR,10aS)-7-ethenyl-4b,7,10a-trimethyl-1-methylidene-decahydrophenanthrene + reduced [NADPH--hemoprotein reductase] <=> H2O + H+ + 15,16-epoxydolabrene + oxidized [NADPH--hemoprotein reductase]
  57516, rxn54301; Rhea 57516, 57517, 57518, 57519; not balanced as written (CPDFORMERROR)
O2 + 15,16-epoxydolabrene + reduced [NADPH--hemoprotein reductase] <=> H2O + H+ + 3beta-hydroxy-15,16-epoxydolabrene + oxidized [NADPH--hemoprotein reductase]
  57520, rxn54302; Rhea 57520, 57521, 57522, 57523; not balanced as written (CPDFORMERROR)
H2O + a 5'-end triphospho-guanosine-ribonucleotide-tRNA(His) <=> PPi + H+ + a 5'-end phospho-guanosine-ribonucleotide-tRNA(His)
  57524, rxn54303; Rhea 57524, 57525, 57526, 57527; not balanced as written (CPDFORMERROR)
H2O + ATP + NTP + a 5'-end ribonucleotide-RNA <=> 2 PPi + AMP + H+ + a 5'-end phospho-ribonucleoside-ribonucleotide-RNA
  57528, rxn54304; Rhea 57528, 57529, 57530, 57531; not balanced as written (CPDFORMERROR)
ATP + H+ + a 5'-end ribonucleotide-RNA <=> PPi + a 5'-end adenosine-5'-diphospho-5'-ribonucleotide-RNA
  57532, rxn54305; Rhea 57532, 57533, 57534, 57535; not balanced as written (CPDFORMERROR)
NTP + a 5'-end adenosine-5'-diphospho-5'-ribonucleotide-RNA <=> AMP + H+ + a 5'-end NTP-ribonucleotide-RNA
  57536, rxn54306; Rhea 57536, 57537, 57538, 57539; not balanced as written (CPDFORMERROR)
H2O + a 5'-end NTP-ribonucleotide-RNA <=> PPi + H+ + a 5'-end phospho-ribonucleoside-ribonucleotide-RNA
  57540, rxn54307; Rhea 57540, 57541, 57542, 57543; not balanced as written (CPDFORMERROR)
3 O2 + (S)-beta-Macrocarpene + 3 reduced [NADPH--hemoprotein reductase] <=> 4 H2O + 4 H+ + 4-(5,5-dimethylcyclohex-1-en-1-yl)-cyclohex-1-ene-1-carboxylic acid + 3 oxidized [NADPH--hemoprotein reductase]
  57544, rxn54308; Rhea 57544, 57545, 57546, 57547; not balanced as written (CPDFORMERROR)
O2 + (S)-beta-Macrocarpene + reduced [NADPH--hemoprotein reductase] <=> H2O + H+ + [4-(5,5-dimethylcyclohex-1-en-1-yl)-cyclohex-1-en-1-yl] methanol + oxidized [NADPH--hemoprotein reductase]
  57548, rxn54309; Rhea 57548, 57549, 57550, 57551; not balanced as written (CPDFORMERROR)
O2 + [4-(5,5-dimethylcyclohex-1-en-1-yl)-cyclohex-1-en-1-yl] methanol + reduced [NADPH--hemoprotein reductase] <=> 2 H2O + H+ + 4-(5,5-dimethylcyclohex-1-en-1-yl)cyclohex-1-ene-1-carbaldehyde + oxidized [NADPH--hemoprotein reductase]
  57552, rxn54310; Rhea 57552, 57553, 57554, 57555; not balanced as written (CPDFORMERROR)
O2 + 4-(5,5-dimethylcyclohex-1-en-1-yl)cyclohex-1-ene-1-carbaldehyde + reduced [NADPH--hemoprotein reductase] <=> H2O + 2 H+ + 4-(5,5-dimethylcyclohex-1-en-1-yl)-cyclohex-1-ene-1-carboxylic acid + oxidized [NADPH--hemoprotein reductase]
  57556, rxn54311; Rhea 57556, 57557, 57558, 57559; not balanced as written (CPDFORMERROR)
3 O2 + C09804 + 3 reduced [NADPH--hemoprotein reductase] <=> 4 H2O + 4 H+ + 7-deoxyloganetate + 3 oxidized [NADPH--hemoprotein reductase]
  57560, rxn54312; Rhea 57560, 57561, 57562, 57563; not balanced as written (CPDFORMERROR)
O2 + C09804 + reduced [NADPH--hemoprotein reductase] <=> H2O + H+ + 7-deoxyloganetic alcohol + oxidized [NADPH--hemoprotein reductase]
  57564, rxn54313; Rhea 57564, 57565, 57566, 57567; not balanced as written (CPDFORMERROR)
O2 + 7-deoxyloganetic alcohol + reduced [NADPH--hemoprotein reductase] <=> 2 H2O + H+ + (1R,4aS,7S,7aR)-1-hydroxy-7-methyl-1,4a,5,6,7,7a-hexahydrocyclopenta[c]pyran-4-carbaldehyde + oxidized [NADPH--hemoprotein reductase]
  57568, rxn54314; Rhea 57568, 57569, 57570, 57571; not balanced as written (CPDFORMERROR)
O2 + (1R,4aS,7S,7aR)-1-hydroxy-7-methyl-1,4a,5,6,7,7a-hexahydrocyclopenta[c]pyran-4-carbaldehyde + reduced [NADPH--hemoprotein reductase] <=> H2O + 2 H+ + 7-deoxyloganetate + oxidized [NADPH--hemoprotein reductase]
  57572, rxn54315; Rhea 57572, 57573, 57574, 57575; not balanced as written (CPDFORMERROR)
O2 + 7-Deoxyloganate + reduced [NADPH--hemoprotein reductase] <=> H2O + H+ + Loganate + oxidized [NADPH--hemoprotein reductase]
  57576, rxn54316; Rhea 57576, 57577, 57578, 57579; not balanced as written (CPDFORMERROR)
methylthioribulose-1-phosphate <=> 1-(methylsulfanyl)-ribulose 5-phosphate
  57580, rxn54317; dG'0 -0.0 +/- 0.0 kcal/mol (eQuilibrator); MetaCyc RXN-21321; Rhea 57580, 57581, 57582, 57583
O2 + a flavanone + reduced [NADPH--hemoprotein reductase] <=> H2O + H+ + a 2-hydroxyflavanone + oxidized [NADPH--hemoprotein reductase]
  57584, rxn54318; Rhea 57584, 57585, 57586, 57587; not balanced as written (CPDFORMERROR)
O2 + Naringenin + reduced [NADPH--hemoprotein reductase] <=> H2O + H+ + (2S)-2-hydroxynaringenin + oxidized [NADPH--hemoprotein reductase]
  57588, rxn54319; Rhea 57588, 57589, 57590, 57591; not balanced as written (CPDFORMERROR)
O2 + Pinocembrin + reduced [NADPH--hemoprotein reductase] <=> H2O + H+ + (2S)-2-hydroxypinocembrin + oxidized [NADPH--hemoprotein reductase]
  57592, rxn54320; Rhea 57592, 57593, 57594, 57595; not balanced as written (CPDFORMERROR)
O2 + Eriodictyol + reduced [NADPH--hemoprotein reductase] <=> H2O + H+ + (2S)-2-hydroxyeriodictyol + oxidized [NADPH--hemoprotein reductase]
  57596, rxn54321; Rhea 57596, 57597, 57598, 57599; not balanced as written (CPDFORMERROR)
O2 + 2 H+ + CPD-17485 + 2 Fe(II)-[cytochrome b5] <=> 2 H2O + CPD-17486 + 2 Fe(III)-[cytochrome b5]
  57600, rxn54322; Rhea 57600, 57601, 57602, 57603; not balanced as written (CPDFORMERROR)
O2 + 2 H+ + CPD-17484 + 2 Fe(II)-[cytochrome b5] <=> 2 H2O + CPD-17483 + 2 Fe(III)-[cytochrome b5]
  57604, rxn54323; Rhea 57604, 57605, 57606, 57607; not balanced as written (CPDFORMERROR)
11 NADPH + 20 H+ + 9 Malonyl-CoA + holo-[compactin nonaketide synthase] <=> 6 H2O + 11 NADP + 9 CoA + 9 CO2 + dihydro-ML-236C-[compactin nonaketide synthase]
  57612, rxn54324; Rhea 57612, 57613, 57614, 57615; not balanced as written (CPDFORMERROR)
H2O + dihydro-ML-236C-[compactin nonaketide synthase] <=> H+ + dihydro-ML-236C carboxylate + holo-[compactin nonaketide synthase]
  57616, rxn54325; Rhea 57616, 57617, 57618, 57619; not balanced as written (CPDFORMERROR)
O2 + dihydro-ML-236C carboxylate + reduced [NADPH--hemoprotein reductase] <=> 2 H2O + H+ + ML-236C carboxylate + oxidized [NADPH--hemoprotein reductase]
  57620, rxn54326; Rhea 57620, 57621, 57622, 57623; not balanced as written (CPDFORMERROR)
O2 + dihydro-ML-236C carboxylate + reduced [NADPH--hemoprotein reductase] <=> H2O + H+ + 3alpha-hydroxy-3,5-dihydro-ML-236C carboxylate + oxidized [NADPH--hemoprotein reductase]
  57624, rxn54327; Rhea 57624, 57625, 57626, 57627; not balanced as written (CPDFORMERROR)
3alpha-hydroxy-3,5-dihydro-ML-236C carboxylate => H2O + ML-236C carboxylate
  57628, rxn54328; Rhea 57628, 57629, 57630, 57631
O2 + ML-236C carboxylate + reduced [NADPH--hemoprotein reductase] <=> H2O + H+ + ML-236A carboxylate + oxidized [NADPH--hemoprotein reductase]
  57632, rxn54329; Rhea 57632, 57633, 57634, 57635; not balanced as written (CPDFORMERROR)
ML-236A carboxylate + (S)-2-methylbutanoyl-[2-methylbutanoate polyketide synthase] <=> mevinic carboxylate + holo-[2-methylbutanoate polyketide synthase]
  57636, rxn54330; Rhea 57636, 57637, 57638, 57639; not balanced as written (CPDFORMERROR)
S-Adenosyl-L-methionine + trichosetin <=> S-Adenosyl-homocysteine + H+ + equisetin
  57648, rxn54331; Rhea 57648, 57649, 57650, 57651
CMP-N-acetylneuraminate + ganglioside GA1 <=> CMP + H+ + ganglioside GM1alpha
  57652, rxn54332; Rhea 57652, 57653, 57654, 57655
CMP-N-acetylneuraminate + ganglioside GD1b <=> CMP + H+ + ganglioside GT1balpha
  57656, rxn54333; Rhea 57656, 57657, 57658, 57659
2 O2 + (+)-Valencene + 2 reduced [NADPH--hemoprotein reductase] <=> 3 H2O + 2 H+ + Nootkatone + 2 oxidized [NADPH--hemoprotein reductase]
  57660, rxn54334; Rhea 57660, 57661, 57662, 57663; not balanced as written (CPDFORMERROR)
O2 + (+)-Valencene + reduced [NADPH--hemoprotein reductase] <=> H2O + H+ + alpha-nootkatol + oxidized [NADPH--hemoprotein reductase]
  57664, rxn54335; Rhea 57664, 57665, 57666, 57667; not balanced as written (CPDFORMERROR)
O2 + alpha-nootkatol + reduced [NADPH--hemoprotein reductase] <=> 2 H2O + H+ + Nootkatone + oxidized [NADPH--hemoprotein reductase]
  57668, rxn54336; Rhea 57668, 57669, 57670, 57671; not balanced as written (CPDFORMERROR)
O2 + 5-Epiaristolochene + reduced [NADPH--hemoprotein reductase] <=> H2O + H+ + 2beta-hydroxy-5-epi-aristolochene + oxidized [NADPH--hemoprotein reductase]
  57672, rxn54337; Rhea 57672, 57673, 57674, 57675; not balanced as written (CPDFORMERROR)
O2 + (-)-4-epieremophilene + reduced [NADPH--hemoprotein reductase] <=> H2O + H+ + 4-epi-eremophilene-2beta-ol + oxidized [NADPH--hemoprotein reductase]
  57676, rxn54338; Rhea 57676, 57677, 57678, 57679; not balanced as written (CPDFORMERROR)
O2 + a flavanone + reduced [NADPH--hemoprotein reductase] <=> 2 H2O + H+ + a flavone + oxidized [NADPH--hemoprotein reductase]
  57680, rxn54339; Rhea 57680, 57681, 57682, 57683; not balanced as written (CPDFORMERROR)
Cbi(II) + apo-[corrinoid adenosyltransferase] <=> cob(II)inamide-[corrinoid adenosyltransferase]
  57688, rxn54340; Rhea 57688, 57689, 57690, 57691; not balanced as written (CPDFORMERROR)
Reduced electron-transferring flavoprotein + 2 cob(II)inamide-[corrinoid adenosyltransferase] <=> 3 H+ + oxidized [electron-transfer flavoprotein] + 2 cob(I)inamide-[corrinoid adenosyltransferase]
  57692, rxn54341; Rhea 57692, 57693, 57694, 57695; not balanced as written (CPDFORMERROR)
ATP + cob(I)inamide-[corrinoid adenosyltransferase] <=> Triphosphate + Adenosyl cobinamide + apo-[corrinoid adenosyltransferase]
  57696, rxn54342; Rhea 57696, 57697, 57698, 57699; not balanced as written (CPDFORMERROR)
2 S-Adenosyl-L-methionine + Reduced flavodoxin + a 2-demethylmenaquinone <=> S-Adenosyl-homocysteine + L-Methionine + 3 H+ + 5'-Deoxyadenosine + Oxidized flavodoxin + a 2-demethyl-8-methylmenaquinone
  57700, rxn54343; Rhea 57700, 57701, 57702, 57703; not balanced as written (CPDFORMERROR)
Sulfur-Acceptors + all-trans-7,8-dihydroretinol <=> 2 H+ + Retinol + Donor-H2
  57732, rxn54345; Rhea 57732, 57733, 57734, 57735; not balanced as written (CI:2)
Sulfur-Acceptors + all-trans-3,4-didehydro-13,14-dihydroretinol <=> 2 H+ + Donor-H2 + all-trans-3,4-didehydroretinol
  57736, rxn54346; Rhea 57736, 57737, 57738, 57739; not balanced as written (CI:2)
NAD + a 2,3-saturated meromycolyl-[ACP] <=> NADH + H+ + Trans-Delta2-meromycolyl-ACP
  57740, rxn54347; Rhea 57740, 57741, 57742, 57743; not balanced as written (CPDFORMERROR)
Protein disulfide + Phytonadiol <=> Vitamin K1 + Protein dithiol
  57744, rxn54348; Rhea 57744, 57745, 57746, 57747
5 NADPH + 10 H+ + 3 Malonyl-CoA + 2 D-methylmalonyl-CoA + icosanoyl-[(phenol)carboxyphthiodiolenone synthase] <=> 2 H2O + 5 NADP + 5 CoA + 5 CO2 + C32-carboxyphthiodiolenone-[(phenol)carboxyphthiodiolenone synthase]
  57748, rxn54349; Rhea 57748, 57749, 57750, 57751; not balanced as written (CPDFORMERROR)
5 NADPH + 10 H+ + 3 Malonyl-CoA + 2 D-methylmalonyl-CoA + docosanoyl-[(phenol)carboxyphthiodiolenone synthase] <=> 2 H2O + 5 NADP + 5 CoA + 5 CO2 + C34-carboxyphthiodiolenone-[(phenol)carboxyphthiodiolenone synthase]
  57752, rxn54350; Rhea 57752, 57753, 57754, 57755; not balanced as written (CPDFORMERROR)
5 NADPH + 10 H+ + 3 Malonyl-CoA + 2 D-methylmalonyl-CoA + 17-(4-hydroxyphenyl)heptadecanoyl-[(phenol)carboxyphthiodiolenone synthase] <=> 2 H2O + 5 NADP + 5 CoA + 5 CO2 + C35-(phenol)carboxyphthiodiolenone-[(phenol)carboxyphthiodiolenone synthase]
  57756, rxn54351; Rhea 57756, 57757, 57758, 57759; not balanced as written (CPDFORMERROR)
5 NADPH + 10 H+ + 3 Malonyl-CoA + 2 D-methylmalonyl-CoA + 19-(4-hydroxyphenyl)nonadecanoyl-[(phenol)carboxyphthiodiolenone synthase] <=> 2 H2O + 5 NADP + 5 CoA + 5 CO2 + C37-(phenol)carboxyphthiodiolenone-[(phenol)carboxyphthiodiolenone synthase]
  57760, rxn54352; Rhea 57760, 57761, 57762, 57763; not balanced as written (CPDFORMERROR)
H2O + dGMP => Guanine + deoxyribose-5-phosphate
  57816, rxn54353; Rhea 57816, 57817, 57818, 57819
AMP => ADP
  57820, rxn54354; dG'0 -209.5 +/- 1.5 kcal/mol (dGPredictor); MetaCyc RXN-20671; Rhea 57820, 57821, 57822, 57823; not balanced as written (MI:O:-3/P:-1|CI:1)
H2O + dAMP => Adenine + deoxyribose-5-phosphate
  57824, rxn54355; Rhea 57824, 57825, 57826, 57827
H2O + dIMP => HYXN + deoxyribose-5-phosphate
  57828, rxn54356; Rhea 57828, 57829, 57830, 57831
H2O + O2 + H+ + Thermospermine => H2O2 + Spermidine + 3-Aminopropanal
  57836, rxn54357; Rhea 57836, 57837, 57838, 57839
O2 + Fraxetin + reduced [NADPH--hemoprotein reductase] <=> H2O + H+ + sideretin (reduced form) + oxidized [NADPH--hemoprotein reductase]
  57844, rxn54358; Rhea 57844, 57845, 57846, 57847; not balanced as written (CPDFORMERROR)
O2 + 2-Oxoglutarate + Scopoletin => CO2 + Succinate + Fraxetin
  57848, rxn54359; MetaCyc RXN-20027; Rhea 57848, 57849, 57850, 57851
H2O + a pyrimidine 2'-deoxyribonucleoside 5'-phosphate <=> deoxyribose-5-phosphate + a pyrimidine nucleobase
  57852, rxn54360; Rhea 57852, 57853, 57854, 57855
O2 + 2-Oxoglutarate + Feruloyl-CoA => CO2 + Succinate + (E)-6-hydroxyferuloyl-CoA
  57856, rxn54361; Rhea 57856, 57857, 57858, 57859
(E)-6-hydroxyferuloyl-CoA => CoA + Scopoletin
  57860, rxn54362; Rhea 57860, 57861, 57862, 57863
O2 + indole-3-carbonyl nitrile + reduced [NADPH--hemoprotein reductase] <=> H2O + H+ + 4-hydroxy-indole-3-carbonyl nitrile + oxidized [NADPH--hemoprotein reductase]
  57864, rxn54363; Rhea 57864, 57865, 57866, 57867; not balanced as written (CPDFORMERROR)
uridine(54) in tRNA <=> pseudouridine(54) in tRNA
  57876, rxn54364; Rhea 57876, 57877, 57878, 57879; not balanced as written (CPDFORMERROR)
UDP-xylose + 3-O-[Rib-ol-P-Rib-ol-P-3-beta-D-GalNAc-(1->3)-beta-D-GlcNAc-(1->4)-(O-6-P-alpha-D-Man)]-Thr-[protein] <=> UDP + H+ + 3-O-[beta-D-Xyl-(1->4)-Rib-ol-P-Rib-ol-P-3-beta-D-GalNAc-(1->3)-beta-D-GlcNAc-(1->4)-(O-6-P-alpha-D-Man)]-Thr-[protein]
  57880, rxn54365; Rhea 57880, 57881, 57882, 57883; not balanced as written (CPDFORMERROR)
O2 + 2-Oxoglutarate + a 5'-end (N(7)-methyl 5'-triphosphoguanosine)-(N(6),2'-O-dimethyladenosine) in mRNA <=> CO2 + Succinate + Formaldehyde + a 5'-end (N(7)-methyl 5'-triphosphoguanosine)-(2'-O-methyladenosine) in mRNA
  57896, rxn54369; Rhea 57896, 57897, 57898, 57899; not balanced as written (CPDFORMERROR)
O2 + 2-Oxoglutarate + N(6)-methyladenosine in U6 snRNA <=> CO2 + Succinate + Formaldehyde + adenosine in U6 snRNA
  57900, rxn54370; Rhea 57900, 57901, 57902, 57903; not balanced as written (CPDFORMERROR)
O2 + 2-Oxoglutarate + a 5'-end (N(7)-methyl 5'-triphosphoguanosine)-(N(6),2'-O-dimethyladenosine) in U6 snRNA <=> CO2 + Succinate + Formaldehyde + a 5'-end (N(7)-methyl 5'-triphosphoguanosine)-(2'-O-methyladenosine) in U6 snRNA
  57904, rxn54371; Rhea 57904, 57905, 57906, 57907; not balanced as written (CPDFORMERROR)
ATP + Glu-tRNA(Gln) <=> ADP + 5-phosphooxy-L-glutamyl-tRNA(Gln)
  57908, rxn54372; Rhea 57908, 57909, 57910, 57911; not balanced as written (CPDFORMERROR)
NH3 + 5-phosphooxy-L-glutamyl-tRNA(Gln) <=> Phosphate + H+ + Gln-tRNA(Gln)
  57912, rxn54373; Rhea 57912, 57913, 57914, 57915; not balanced as written (CPDFORMERROR)
ATP + Asp-tRNA(Asn) <=> ADP + H+ + 4-phosphooxy-L-aspartyl-tRNA(Asn)
  57916, rxn54374; Rhea 57916, 57917, 57918, 57919; not balanced as written (CPDFORMERROR)
NH3 + 4-phosphooxy-L-aspartyl-tRNA(Asn) <=> Phosphate + H+ + Asn-tRNA(Asn)
  57920, rxn54375; Rhea 57920, 57921, 57922, 57923; not balanced as written (CPDFORMERROR)
H2O + mutildienyl diphosphate <=> PPi + premutilin
  57924, rxn54376; Rhea 57924, 57925, 57926, 57927
NH3 + beta-D-GlcNAc-(1->4)-Mur2Ac(oyl-L-Ala-gamma-D-O-P-Glu-L-Lys-D-Ala-D-Ala)-di-trans,octa-cis-undecaprenyl diphosphate <=> Phosphate + H+ + Undecaprenyl-diphospho-N-acetylmuramoyl-(N-acetylglucosamine)-L-alanyl-D-isoglutaminyl-L-lysyl-D-alanyl-D-alanine
  57932, rxn54377; dG'0 -5.9 +/- 0.7 kcal/mol (eQuilibrator); Rhea 57932, 57933, 57934, 57935
NADH + O2 + H+ + DMSO => H2O + NAD + Dimethyl sulfone
  57956, rxn54378; MetaCyc RXN-9767; Rhea 57956, 57957, 57958, 57959
NADH + O2 + H+ + Methyl sulfide => H2O + NAD + DMSO
  57960, rxn54379; MetaCyc RXN-20073; Rhea 57960, 57961, 57962, 57963
O2 + Germacrene A acid + reduced [NADPH--hemoprotein reductase] <=> H2O + H+ + 8beta-hydroxy germacrene A acid + oxidized [NADPH--hemoprotein reductase]
  57964, rxn54380; Rhea 57964, 57965, 57966, 57967; not balanced as written (CPDFORMERROR)
O2 + Germacrene A acid + reduced [NADPH--hemoprotein reductase] <=> 2 H2O + 8-epi-inunolide + oxidized [NADPH--hemoprotein reductase]
  57968, rxn54381; Rhea 57968, 57969, 57970, 57971; not balanced as written (CPDFORMERROR)
O2 + 8beta-hydroxy germacrene A acid + reduced [NADPH--hemoprotein reductase] <=> 2 H2O + Eupatolide + oxidized [NADPH--hemoprotein reductase]
  57972, rxn54382; Rhea 57972, 57973, 57974, 57975; not balanced as written (CPDFORMERROR)
UDP-glucose + (20S)-protopanaxadiol <=> UDP + H+ + (20S)-ginsenoside C-K
  57976, rxn54383; Rhea 57976, 57977, 57978, 57979
UDP-glucose + (20S)-protopanaxatriol <=> UDP + H+ + (20S)-ginsenoside F1
  57980, rxn54384; Rhea 57980, 57981, 57982, 57983
UDP-glucose + (20S)-ginsenoside Rh2 <=> UDP + H+ + (20S)-ginsenoside F2
  57988, rxn54385; Rhea 57988, 57989, 57990, 57991
UDP-glucose + (20S)-ginsenoside C-K <=> UDP + H+ + (20S)-ginsenoside F2
  57992, rxn54386; dG'0 -1.4 +/- 0.6 kcal/mol (eQuilibrator); Rhea 57992, 57993, 57994, 57995
UDP-glucose + (20S)-protopanaxadiol <=> UDP + H+ + (20S)-ginsenoside Rh2
  57996, rxn54387; dG'0 -1.4 +/- 0.6 kcal/mol (eQuilibrator); Rhea 57996, 57997, 57998, 57999
UDP-glucose + (20S)-ginsenoside Rh2 <=> UDP + H+ + 20(S)-ginsenoside Rg3
  58000, rxn54388; dG'0 -1.4 +/- 0.6 kcal/mol (eQuilibrator); Rhea 58000, 58001, 58002, 58003
UDP-glucose + (20S)-ginsenoside F2 <=> UDP + H+ + ginsenoside Rd
  58004, rxn54389; dG'0 -1.4 +/- 0.6 kcal/mol (eQuilibrator); Rhea 58004, 58005, 58006, 58007
UDP-glucose + (20S)-ginsenoside F1 <=> UDP + H+ + Sanchinoside C1
  58008, rxn54390; dG'0 -1.4 +/- 0.6 kcal/mol (eQuilibrator); Rhea 58008, 58009, 58010, 58011
cyclic tetraadenylate <=> 2 5'-hydroxy-diadenylate 2',3'-cylic phosphate
  58012, rxn54391; Rhea 58012, 58013, 58014, 58015
O2 + 8beta-hydroxy germacrene A acid + reduced [NADPH--hemoprotein reductase] <=> H2O + H+ + 6alpha,8beta-hydroxygermacra-1(10),4,11(13)-trien-12-oate + oxidized [NADPH--hemoprotein reductase]
  58016, rxn54392; Rhea 58016, 58017, 58018, 58019; not balanced as written (CPDFORMERROR)
H+ + 6alpha,8beta-hydroxygermacra-1(10),4,11(13)-trien-12-oate => H2O + Eupatolide
  58020, rxn54393; MetaCyc RXN-20053; Rhea 58020, 58021, 58022, 58023
22 NADPH + 32 H+ + 5 Malonyl-CoA + 5 D-methylmalonyl-CoA + C26-CoA <=> 11 H2O + 22 NADP + 10 CoA + 10 CO2 + a mycoketide-CoA
  58028, rxn54394; Rhea 58028, 58029, 58030, 58031
O2 + Germacrene A acid + reduced [NADPH--hemoprotein reductase] <=> H2O + H+ + 8alpha-hydroxygermacra-1(10),4,11(13)-trien-12-oate + oxidized [NADPH--hemoprotein reductase]
  58032, rxn54395; Rhea 58032, 58033, 58034, 58035; not balanced as written (CPDFORMERROR)
H+ + 8alpha-hydroxygermacra-1(10),4,11(13)-trien-12-oate => H2O + 8-epi-inunolide
  58036, rxn54396; MetaCyc RXN-20050; Rhea 58036, 58037, 58038, 58039
H2O + 1-(9Z,12Z,15Z-octadecatrienoyl)-glycerol => H+ + Glycerol + Linolenate
  58040, rxn54397; dG'0 -6.7 +/- 0.7 kcal/mol (eQuilibrator); Rhea 58040, 58041, 58042, 58043
TRHL + C26-CoA <=> CoA + 2-O-(long-chain fatty acyl)-alpha,alpha-trehalose
  58044, rxn54398; Rhea 58044, 58045, 58046, 58047
O2 + Methoxsalen + reduced [NADPH--hemoprotein reductase] <=> H2O + 2 H+ + 5-Hydroxyxanthotoxin + oxidized [NADPH--hemoprotein reductase]
  58064, rxn54399; Rhea 58064, 58065, 58066, 58067; not balanced as written (CPDFORMERROR)
O2 + Isoeugenol => Acetaldehyde + Vanillin
  58068, rxn54400; MetaCyc RXN-20092; Rhea 58068, 58069, 58070, 58071
NADP + Jasmonic-Acids => NADPH + H+ + a 4,5-didehydrojasmonate
  58072, rxn54401; Rhea 58072, 58073, 58074, 58075
H2O + 1-(11Z-eicosenoyl)-glycerol => H+ + Glycerol + Icosenoic acid
  58076, rxn54402; dG'0 -6.7 +/- 0.7 kcal/mol (eQuilibrator); Rhea 58076, 58077, 58078, 58079
H2O + 1-docosanoylglycerol => H+ + Glycerol + Docosanoate
  58080, rxn54403; dG'0 -6.7 +/- 0.7 kcal/mol (eQuilibrator); Rhea 58080, 58081, 58082, 58083
H2O + 1-(13Z-docosenoyl)-glycerol => H+ + Glycerol + Erucic acid
  58084, rxn54404; dG'0 -6.7 +/- 0.7 kcal/mol (eQuilibrator); Rhea 58084, 58085, 58086, 58087
H2O + 1-(7Z,10Z,13Z,16Z-docosatetraenoyl)-glycerol => H+ + Glycerol + Adrenic acid
  58088, rxn54405; dG'0 -6.7 +/- 0.7 kcal/mol (eQuilibrator); Rhea 58088, 58089, 58090, 58091
H2O + 1-(4Z,7Z,10Z,13Z,16Z,19Z-docosahexaenoyl)-glycerol => H+ + Glycerol + Docosahexaenoic acid
  58092, rxn54406; dG'0 -6.7 +/- 0.7 kcal/mol (eQuilibrator); Rhea 58092, 58093, 58094, 58095
H2O + 1-tetracosanoylglycerol => H+ + Glycerol + tetracosanoate
  58096, rxn54407; dG'0 -6.7 +/- 0.7 kcal/mol (eQuilibrator); Rhea 58096, 58097, 58098, 58099
H2O + 1-(15Z-tetracosenoyl)-glycerol => H+ + Glycerol + Nervonic acid
  58100, rxn54408; dG'0 -6.7 +/- 0.7 kcal/mol (eQuilibrator); Rhea 58100, 58101, 58102, 58103
H2O + (14R,15S)-epoxy-(5Z,8Z,11Z)-eicosatrienoate <=> (14S,15S)-dihydroxy-(5Z,8Z,11Z)-eicosatrienoate
  58104, rxn54409; dG'0 3.8 +/- 0.7 kcal/mol (eQuilibrator); Rhea 58104, 58105, 58106, 58107
H2O + N(6)-acetyl-L-lysyl-[protein] <=> Acetate + L-lysyl-[protein]
  58108, rxn54410; Rhea 58108, 58109, 58110, 58111; not balanced as written (CPDFORMERROR)
H2O + acetyl-ADP-ribose => Acetate + H+ + ADPribose
  58112, rxn54411; dG'0 -8.8 +/- 0.6 kcal/mol (eQuilibrator); Rhea 58112, 58113, 58114, 58115
UDP-glucose + L-seryl-[EGF-like domain protein] <=> UDP + H+ + 3-O-(beta-D-glucosyl)-L-seryl-[EGF-like domain protein]
  58116, rxn54412; Rhea 58116, 58117, 58118, 58119; not balanced as written (CPDFORMERROR)
ATP + L-seryl-[protein] <=> PPi + 3-O-(5'-adenylyl)-L-seryl-[protein]
  58120, rxn54413; Rhea 58120, 58121, 58122, 58123; not balanced as written (CPDFORMERROR)
O2 + Geissoschizine + reduced [NADPH--hemoprotein reductase] <=> 2 H2O + H+ + Polyneuridine aldehyde + oxidized [NADPH--hemoprotein reductase]
  58124, rxn54414; Rhea 58124, 58125, 58126, 58127; not balanced as written (CPDFORMERROR)
O2 + Tetrahydroalstonine + Sulfur-Acceptors + reduced [NADPH--hemoprotein reductase] <=> 2 H2O + H+ + Alstonine + Donor-H2 + oxidized [NADPH--hemoprotein reductase]
  58128, rxn54415; Rhea 58128, 58129, 58130, 58131; not balanced as written (CPDFORMERROR)
O2 + Ajmalicine + Sulfur-Acceptors + reduced [NADPH--hemoprotein reductase] <=> 2 H2O + H+ + Serpentine + Donor-H2 + oxidized [NADPH--hemoprotein reductase]
  58132, rxn54416; Rhea 58132, 58133, 58134, 58135; not balanced as written (CPDFORMERROR)
Acetyl adenylate + cytidine(34) in elongator tRNA(Met) <=> AMP + H+ + N(4)-acetylcytidine(34) in elongator tRNA(Met)
  58140, rxn54417; Rhea 58140, 58141, 58142, 58143; not balanced as written (CPDFORMERROR)
ATP + Acetate + cytidine(34) in elongator tRNA(Met) <=> PPi + AMP + N(4)-acetylcytidine(34) in elongator tRNA(Met)
  58144, rxn54418; Rhea 58144, 58145, 58146, 58147; not balanced as written (CPDFORMERROR)
2 H2O + Farnesyldiphosphate => PPi + 7-epi-ent-eudesmane-5,11-diol
  58164, rxn54420; MetaCyc RXN-20043; Rhea 58164, 58165, 58166, 58167
Farnesyldiphosphate => PPi + (-)-5-epi-eremophilene
  58168, rxn54421; MetaCyc RXN-20044; Rhea 58168, 58169, 58170, 58171
Geranylgeranyl diphosphate => PPi + beta-pinacene
  58172, rxn54422; MetaCyc RXN-20045; Rhea 58172, 58173, 58174, 58175
H2O + N(6)-acetyl-L-lysyl-[histone] <=> Acetate + L-lysyl-[histone]
  58196, rxn54423; Rhea 58196, 58197, 58198, 58199; not balanced as written (CPDFORMERROR)
O2 + Tetrahydroalstonine + reduced [NADPH--hemoprotein reductase] <=> 2 H2O + H+ + dihydroalstonine + oxidized [NADPH--hemoprotein reductase]
  58204, rxn54424; Rhea 58204, 58205, 58206, 58207; not balanced as written (CPDFORMERROR)
Sulfur-Acceptors + dihydroalstonine <=> 3 H+ + Alstonine + Donor-H2
  58208, rxn54425; Rhea 58208, 58209, 58210, 58211; not balanced as written (CI:2)
O2 + Ajmalicine + reduced [NADPH--hemoprotein reductase] <=> 2 H2O + H+ + dihydroserpentine + oxidized [NADPH--hemoprotein reductase]
  58212, rxn54426; Rhea 58212, 58213, 58214, 58215; not balanced as written (CPDFORMERROR)
Sulfur-Acceptors + dihydroserpentine <=> 3 H+ + Serpentine + Donor-H2
  58216, rxn54427; Rhea 58216, 58217, 58218, 58219; not balanced as written (CI:2)
NAD + L-lysyl-[protein] <=> H+ + Nicotinamide + N(6)-(ADP-D-ribosyl)-L-lysyl-[protein]
  58220, rxn54428; Rhea 58220, 58221, 58222, 58223; not balanced as written (CPDFORMERROR)
NAD + L-glutamyl-[protein] <=> Nicotinamide + 5-O-(ADP-D-ribosyl)-L-glutamyl-[protein]
  58224, rxn54429; Rhea 58224, 58225, 58226, 58227; not balanced as written (CPDFORMERROR)
NAD + L-asparaginyl-[protein] <=> H+ + Nicotinamide + N(4)-(ADP-D-ribosyl)-L-asparaginyl-[protein]
  58228, rxn54430; Rhea 58228, 58229, 58230, 58231; not balanced as written (CPDFORMERROR)
NAD + L-seryl-[protein] <=> H+ + Nicotinamide + O-(ADP-D-ribosyl)-L-seryl-[protein]
  58232, rxn54431; Rhea 58232, 58233, 58234, 58235; not balanced as written (CPDFORMERROR)
NAD + L-tyrosyl-[protein] <=> H+ + Nicotinamide + O-(ADP-D-ribosyl)-L-tyrosyl-[protein]
  58236, rxn54432; Rhea 58236, 58237, 58238, 58239; not balanced as written (CPDFORMERROR)
H2O + S-(ADP-D-ribosyl)-L-cysteinyl-[protein] <=> ADPribose + L-cysteinyl-[protein]
  58240, rxn54433; Rhea 58240, 58241, 58242, 58243; not balanced as written (CPDFORMERROR)
H2O + N(6)-(ADP-D-ribosyl)-L-lysyl-[protein] <=> ADPribose + L-lysyl-[protein]
  58244, rxn54434; Rhea 58244, 58245, 58246, 58247; not balanced as written (CPDFORMERROR)
H2O + 5-O-(ADP-D-ribosyl)-L-glutamyl-[protein] <=> H+ + ADPribose + L-glutamyl-[protein]
  58248, rxn54435; Rhea 58248, 58249, 58250, 58251; not balanced as written (CPDFORMERROR)
H2O + N(4)-(ADP-D-ribosyl)-L-asparaginyl-[protein] <=> ADPribose + L-asparaginyl-[protein]
  58252, rxn54436; Rhea 58252, 58253, 58254, 58255; not balanced as written (CPDFORMERROR)
H2O + O-(ADP-D-ribosyl)-L-seryl-[protein] <=> ADPribose + L-seryl-[protein]
  58256, rxn54437; Rhea 58256, 58257, 58258, 58259; not balanced as written (CPDFORMERROR)
H2O + O-(ADP-D-ribosyl)-L-tyrosyl-[protein] <=> ADPribose + L-tyrosyl-[protein]
  58260, rxn54438; Rhea 58260, 58261, 58262, 58263; not balanced as written (CPDFORMERROR)
Cholesterol + Glucocerebroside <=> Cholesteryl-beta-D-glucoside + an N-acylsphing-4-enine
  58264, rxn54439; Rhea 58264, 58265, 58266, 58267
NAD + [protein]-C-terminal glycine <=> Nicotinamide + [protein]-C-terminal O-(ADP-D-ribosyl)-glycine
  58268, rxn54440; Rhea 58268, 58269, 58270, 58271; not balanced as written (CPDFORMERROR)
6 ATP => 6 PPi + cyclic hexaadenylate
  58276, rxn54441; Rhea 58276, 58277, 58278, 58279
4 ATP <=> 4 PPi + cyclic tetraadenylate
  58280, rxn54442; Rhea 58280, 58281, 58282, 58283
25-substituted-cholesterol + beta-D-glucosyl-(1<->1')-N-hexadecanoylsphing-4-enine <=> sphing-4-enine-16-ceramide + 25-substituted-cholesteryl beta-D-glucoside
  58296, rxn54443; Rhea 58296, 58297, 58298, 58299